Sodium voltage-gated channel beta subunits
Organism: Homo sapiens
Source: HGNC, mainclass

Members (4):
SCN1B, SCN2B, SCN3B, SCN4B